tubb5 (ZFIN:ZDB-GENE-031110-4)
GO-CAM causal activity model. Organism: Danio rerio.

Annotated activities:
- tubb5 acts causally upstream of or within fin regeneration [PMID 26933814]
- tubb5 has structural molecule activity [PMID 15161099]
Other statements:
- tubb5 (located in cytoskeleton) [PMID 15161099]